5-bromoskatole synthase
KEGG ortholog K28725
Symbol: sktA
EC: 1.3.3.18

## Reactions catalysed
* 5-Bromo-L-tryptophan + Oxygen <=> 5-Bromoskatole + Cyanide ion + CO2 + Hydrogen peroxide + H+ (R13634)

## Pathways
* Biosynthesis of various other secondary metabolites (map00997)
* Biosynthesis of secondary metabolites (map01110)

## Functional classification
* Enzymes > 1. Oxidoreductases > 1.3  Acting on the CH-CH group of donors > 1.3.3  With oxygen as acceptor > 1.3.3.18  5-bromoskatole synthase

## References
* Adak S et al. Single-Enzyme Conversion of Tryptophan to Skatole and Cyanide Expands the Mechanistic Competence of Diiron Oxidases. J Am Chem Soc 147:6326-6331 (2025) doi:10.1021/jacs.4c14573
